Pathway figure: The flavonoid biosynthetic pathway relevant to flower colour
Paper: Flower colour and cytochromes P450. Yoshikazu Tanaka, et al. Philos Trans R Soc Lond B Biol Sci. 2013 Feb 19;368(1612):20120432. PMC3538422, F1

Caption: The flavonoid biosynthetic pathway relevant to flower colour. The pathways leading to anthocyanidin 3-glucosides are conserved in seed plants. Anthocyanidin 3-glucosides are further modified by glycosylation, acylation and methylation in a species-specific manner. P450 enzymes are underlined. In this review, anthocyanins based on peonidin are included as cyanidin-based anthocyanins whilst those based on petunidin and malvidin are included as delphinidin-based anthocyanins. Abbreviations include: PAL, phenylalanine ammonia lyase; C4H, cinnamic acid 4-hydroxylase; CL, 4-coumarate Co-A ligase; CHS, chalcone synthase; CHI, chalcone isomerase; F3H, flavanone 3-hydroxylase; F3′H, flavonoid 3′-hydroxylase; F3′5′H, flavonoid 3′,5′-hydroxylase; DFR, dihydroflavonol 4-reductase; ANS, anthocyanidin synthase; FNS, flavone synthase; F2H; flavanones 2-hydroxylase; IFS, 2-hydroxyisoflavanone synthase; FLS, flavonol synthase; 3GT, UDP-glucose: anthocyanidin 3-O-glucosyltransferase; MT, S-adenosylmethionine: anthocyanin methyltransferase.
